Kinetic measurements of one enzymatic reaction
Ocimum basilicum: Oxidoreductases (EC 1), EGS1 (Q15GI4). Source: Eugenol and isoeugenol, characteristic aromatic constituents of spices, are biosynthesized via reduction of a coniferyl alcohol ester (PMID 16782809).
  - forward direction; tissue trichome; recombinant; pH 6.5, 28 °C; Km(Coniferyl acetate) 0.0051 M, Km(NADPH) 0.000131 M, kcat 0.7 s^-1, Vmax 1.99e-05 mol s^-1 g^-1, kcat/Km(Coniferyl acetate) 136 M^-1 s^-1, concentration(NADPH) 0.001 M, concentration(unknown compound) 0.01 mg/ml, concentration(Coniferyl acetate) 0.001 M

Reaction: NADPH + Coniferyl acetate <-> NADP+ + Acetate + Eugenol (SABIO-RK)